EC 5.3.1.9: glucose-6-phosphate isomerase (BRENDA) (part 6 of 6)
Reaction: alpha-D-glucose 6-phosphate = beta-D-fructofuranose 6-phosphate

Protein in Leishmania mexicana: studied in [Cordeiro 2004]
Crystal structure in Leishmania mexicana: native enzyme and enzyme lacking N-terminal 47 amino acids. Comparison of data with mammalian enzymes [Cordeiro 2004]

Protein in Aspergillus niger / Trypanosoma sp.: studied in [Noltmann 1972]

Substrates and products in Escherichia coli B / ATCC 11303: Fructose 6-phosphate -> Glucose 6-phosphate [Noltmann 1972]

Protein in Cryptococcus neoformans 4500FOA: studied in [Zhang 2015]

References:
[Noltmann 1972] Noltmann, E.A. Aldose-ketose isomerases (1972), The Enzymes, 3rd Ed. (Boyer, P. D. , ed. ), 6, 271-354.
[Cordeiro 2004] Cordeiro, A.T.; Michels, P.A.; Delboni, L.F.; Thiemann, O.H. The crystal structure of glucose-6-phosphate isomerase from Leishmania mexicana reveals novel active site features (2004), Eur. J. Biochem., 271, 2765-2772.
[Zhang 2015] Zhang, P.; Wei, D.; Li, Z.; Sun, Z.; Pan, J.; Zhu, X. Cryptococcal phosphoglucose isomerase is required for virulence factor production, cell wall integrity and stress resistance (2015), FEMS Yeast Res., 15, fov072 .